LRIG1: pathway-derived functional interactions
Reactome functional interaction network. Organism: Homo sapiens.

LRIG1 acts on [activation] CBL, ERBB4, NRG1.
LRIG1 inhibits (-) [inhibition] AREG, BTC, EGF, EGFR, EPGN, EREG, HBEGF, TGFA.
LRIG1 is acted on by [catalysis] USP8.
LRIG1 is functionally linked, without direction, to [same complex, shared input] MET.
LRIG1 is functionally linked, without direction, to [shared input] RPS27A, UBA52, UBB, UBC.